Pathway: gibberellin biosynthesis
Organism: Hordeum vulgare (Barley)

Class: Plant hormone biosynthesis

Member: Ent-kaurenoic acid oxidase 1, gene KAO1, UniProt Q9AXH9, EC 1.14.14.107
  ent-kaur-16-en-19-oate + 3 reduced [NADPH--hemoprotein reductase] + 3 O2 => gibberellin A12 + 3 oxidized [NADPH--hemoprotein reductase] + 4 H2O + 4 H(+) [RHEA:33219] PMID:11172076
  ent-kaur-16-en-19-oate + reduced [NADPH--hemoprotein reductase] + O2 => ent-7alpha-hydroxykaur-16-en-19-oate + oxidized [NADPH--hemoprotein reductase] + H2O + H(+) [RHEA:19241] PMID:11172076
  ent-7alpha-hydroxykaur-16-en-19-oate + reduced [NADPH--hemoprotein reductase] + O2 => gibberellin A12 aldehyde + oxidized [NADPH--hemoprotein reductase] + 2 H2O + H(+) [RHEA:22904] PMID:11172076
  gibberellin A12 aldehyde + reduced [NADPH--hemoprotein reductase] + O2 => gibberellin A12 + oxidized [NADPH--hemoprotein reductase] + H2O + 2 H(+) [RHEA:22700] PMID:11172076
  Cofactors: heme
  Location: Endoplasmic reticulum membrane; Single-pass membrane protein
  Function: Catalyzes three successive oxidations of ent-kaurenoic acid giving gibberellin 12 (GA12), a key step in gibberellins (GAs) biosynthesis. GAs, which are involved many processes, including stem elongation, play a central role in plant development.
  Evidence for the pathway: experimental (PMID:11172076)
